RHEA:65720: alkyl sulfatase

Enzyme classification: EC 1.14.11.77, alkyl sulfatase
Equation: butyl sulfate + 2-oxoglutarate + O2 = butanal + sulfate + succinate + CO2 + H(+)
Left side:
- butyl sulfate [butyl sulfate(1−)]: CHEBI:157686; formula C4H9O4S, charge -1; SMILES CCCCOS(=O)(=O)[O-]
- 2-oxoglutarate [2-oxoglutarate(2−)]: CHEBI:16810; formula C5H4O5, charge -2; SMILES O=C([O-])CCC(=O)C(=O)[O-]
- O2 [dioxygen]: CHEBI:15379; formula O2, charge 0; SMILES O=O
Right side:
- butanal: CHEBI:15743; formula C4H8O, charge 0; SMILES CCCC=O
- sulfate: CHEBI:16189; formula O4S, charge -2; SMILES O=S(=O)([O-])[O-]
- succinate [succinate(2−)]: CHEBI:30031; formula C4H4O4, charge -2; SMILES O=C([O-])CCC(=O)[O-]
- CO2 [carbon dioxide]: CHEBI:16526; formula CO2, charge 0; SMILES O=C=O
- H(+) [hydron]: CHEBI:15378; formula H, charge 1; SMILES [H+]
Reaction SMILES (left to right): CCCCOS(=O)(=O)[O-].O=C([O-])CCC(=O)C(=O)[O-].O=O>>[H]C(=O)CCC.O=S(=O)([O-])[O-].O=C([O-])CCC(=O)[O-].O=C=O.[H+]
Status: approved, chemically balanced.
Cross-references: MetaCyc RXN-20180
Specific form of: a primary linear alkyl sulfate ester + 2-oxoglutarate + O2 = an aldehyde + sulfate + succinate + CO2 + H(+) (RHEA:65716)

Literature: PMID:10913158, PMID:23762287
